Oxidative Phosphorylation in Escherichia coli SMS-3-5
Subsystem of iEcSMS35_1347, a genome-scale metabolic model of Escherichia coli SMS-3-5. It holds 50 reactions and 93 genes.

1. Gamma-butyrobetainyl-CoA: carnitine CoA transferase (CRNBTCT), EC 2.8.3.21
   Gamma-butyrobetainyl-CoA + L-Carnitine ⇌ L-Carnitinyl-CoA + Gamma-butyrobetaine  (cytosol)
   Genes: caiB [EcSMS35_0039]

2. Carnitine-CoA racemase (CRNCAR), EC 5.1.1
   L-Carnitinyl-CoA ⇌ D-carnitinyl-CoA  (cytosol)
   Genes: caiD [EcSMS35_0037]

3. Crotonobetainyl-CoA: carnitine CoA transferase (CRNCBCT), EC 2.8.3.21
   L-Carnitine + Crotonobetainyl-CoA ⇌ L-Carnitinyl-CoA + Crotonobetaine  (cytosol)
   Genes: caiB [EcSMS35_0039]

4. Carnityl-CoA dehydratse (CRNCDH), EC 4.2.1.149
   L-Carnitinyl-CoA ⇌ Crotonobetainyl-CoA + H2O  (cytosol)
   Genes: caiD [EcSMS35_0037]

5. Crotonobetaine-CoA Ligase (CTBTCAL2)
   ATP + CoA + Crotonobetaine → ADP + Crotonobetainyl-CoA + Phosphate  (cytosol)
   Genes: EcSMS35_0038

6. Carnitine-CoA Ligase (CRNCAL2)
   ATP + CoA + L-Carnitine → ADP + L-Carnitinyl-CoA + Phosphate  (cytosol)
   Genes: EcSMS35_0038

7. D-Carnitine-CoA Ligase (CRNDCAL2)
   ATP + CoA + D-Carnitine → ADP + D-carnitinyl-CoA + Phosphate  (cytosol)
   Genes: EcSMS35_0038

8. Cytochrome oxidase bd (ubiquinol-8: 2 protons) (periplasm) (CYTBDpp)
   2 H+ [cytosol] + 0.5 O2 [cytosol] + Ubiquinol-8 [cytosol] → H2O [cytosol] + 2 H+ [periplasm] + Ubiquinone-8 [cytosol]
   Genes: appC [EcSMS35_2139] and appB [EcSMS35_2138]

9. Cytochrome oxidase bo3 (ubiquinol-8: 4 protons) (periplasm) (CYTBO3_4pp)
   4 H+ [cytosol] + 0.5 O2 [cytosol] + Ubiquinol-8 [cytosol] → H2O [cytosol] + 4 H+ [periplasm] + Ubiquinone-8 [cytosol]
   Genes: cyoD [EcSMS35_0469] and cyoC [EcSMS35_0470] and cyoB [EcSMS35_0471] and cyoA [EcSMS35_0472]

10. Formate dehydrogenase (quinone-8) (periplasm) (FDH4pp)
   Formate [periplasm] + 2 H+ [cytosol] + Ubiquinone-8 [cytosol] → CO2 [periplasm] + H+ [periplasm] + Ubiquinol-8 [cytosol]
   Genes: (fdoI [EcSMS35_4278] and fdoH [EcSMS35_4279] and fdnG [EcSMS35_1700]) or (fdnG [EcSMS35_1700] and fdnH [EcSMS35_1699] and fdnI [EcSMS35_1698])

11. ATP synthase (four protons for one ATP) (periplasm) (ATPS4rpp), EC 3.6.3.14
   ADP [cytosol] + 4 H+ [periplasm] + Phosphate [cytosol] ⇌ ATP [cytosol] + H2O [cytosol] + 3 H+ [cytosol]
   Genes: ((atpF [EcSMS35_4104] and atpE [EcSMS35_4105] and atpB [EcSMS35_4106]) and (atpC [EcSMS35_4099] and atpD [EcSMS35_4100] and atpG [EcSMS35_4101] and atpA [EcSMS35_4102] and atpH [EcSMS35_4103]) and atpI [EcSMS35_4107]) or ((atpF [EcSMS35_4104] and atpE [EcSMS35_4105] and atpB [EcSMS35_4106]) and (atpC [EcSMS35_4099] and atpD [EcSMS35_4100] and atpG [EcSMS35_4101] and atpA [EcSMS35_4102] and atpH [EcSMS35_4103]))

12. Glycerol-3-phosphate dehydrogenase (ubiquinone-8) (G3PD5)
   Glycerol 3-phosphate + Ubiquinone-8 → Dihydroxyacetone phosphate + Ubiquinol-8  (cytosol)
   Genes: (glpA [EcSMS35_2393] and glpB [EcSMS35_2394] and glpC [EcSMS35_2395]) or glpD [EcSMS35_3706]

13. Glucose dehydrogenase (ubiquinone-8 as acceptor) (periplasm) (GLCDpp)
   D-Glucose [periplasm] + H2O [periplasm] + Ubiquinone-8 [cytosol] → D-Gluconate [periplasm] + H+ [periplasm] + Ubiquinol-8 [cytosol]
   Genes: gcd [EcSMS35_0134] or EcSMS35_0865

14. Hydrogenase (ubiquinone-8: 2 protons) (periplasm) (HYD1pp)
   Hydrogen [cytosol] + 2 H+ [cytosol] + Ubiquinone-8 [cytosol] → 2 H+ [periplasm] + Ubiquinol-8 [cytosol]
   Genes: (hyaA [EcSMS35_2145] and hyaB [EcSMS35_2144] and hyaC [EcSMS35_2143]) or (hybC [EcSMS35_3280] and hybB [EcSMS35_3281] and hybA [EcSMS35_3282] and hyb0 [EcSMS35_3283]) or (hycG [EcSMS35_2844] and hycF [EcSMS35_2845] and EcSMS35_2634 and hycD [EcSMS35_2847] and hycC [EcSMS35_2848] and hycB [EcSMS35_2849])

15. L-Lactate dehydrogenase (ubiquinone) (L_LACD2), EC 1.1.2.3
   L-Lactate + Ubiquinone-8 → Pyruvate + Ubiquinol-8  (cytosol)
   Genes: lldD [EcSMS35_3942] or (EcSMS35_0338 and EcSMS35_0339 and EcSMS35_0340)

16. Pyruvate oxidase (POX)
   H2O + Pyruvate + Ubiquinone-8 → Acetate + CO2 + Ubiquinol-8  (cytosol)
   Genes: poxB [EcSMS35_0900]

17. D-lactate dehydrogenase (LDH_D2)
   D-Lactate + Ubiquinone-8 → Pyruvate + Ubiquinol-8  (cytosol)
   Genes: dld [EcSMS35_0911]

18. NADH dehydrogenase (ubiquinone-8 & 3 protons) (periplasm) (NADH16pp), EC 1.6.5.3
   4 H+ [cytosol] + NADH [cytosol] + Ubiquinone-8 [cytosol] → 3 H+ [periplasm] + NAD+ [cytosol] + Ubiquinol-8 [cytosol]
   Genes: nuoN [EcSMS35_2430] and nuoM [EcSMS35_2431] and nuoL [EcSMS35_2432] and nuoK [EcSMS35_2433] and nuoJ [EcSMS35_2434] and nuoI [EcSMS35_2435] and nuoH [EcSMS35_2436] and nuoG [EcSMS35_2437] and nuoF [EcSMS35_2438] and nuoE [EcSMS35_2439] and nuoC [EcSMS35_2440] and nuoB [EcSMS35_2441] and nuoA [EcSMS35_2442]

19. NADH dehydrogenase (ubiquinone-8 ) (NADH5)
   H+ + NADH + Ubiquinone-8 → NAD+ + Ubiquinol-8  (cytosol)
   Genes: ndh [EcSMS35_2017]

20. NADPH Quinone Reductase (Ubiquinone-8) (NADPHQR2)
   H+ + NADPH + Ubiquinone-8 → NADP+ + Ubiquinol-8  (cytosol)
   Genes: mdaB [EcSMS35_3316]

21. NAD transhydrogenase (NADTRHD), EC 1.6.1.3, 1.6.1.2, 1.6.1.1
   NAD+ + NADPH → NADH + NADP+  (cytosol)
   Genes: sthA [EcSMS35_4408] or (EcSMS35_1597 and pntA [EcSMS35_1596])

22. Nitrate reductase (Ubiquinol-8) (periplasm) (NO3R1pp)
   2 H+ [cytosol] + Nitrate [cytosol] + Ubiquinol-8 [cytosol] → H2O [cytosol] + 2 H+ [periplasm] + Nitrite [cytosol] + Ubiquinone-8 [cytosol]
   Genes: (narV [EcSMS35_1709] and narW [EcSMS35_1708] and narY [EcSMS35_1707] and narZ [EcSMS35_1706]) or (narG [EcSMS35_1915] and narH [EcSMS35_1914] and narJ [EcSMS35_1913] and narI [EcSMS35_1912])

23. Nitrite Reductase (NADH) (NTRIR2x), EC 1.7.1.4, 1.7.1.15
   5 H+ + 3 NADH + Nitrite → 2 H2O + 3 NAD+ + Ammonium  (cytosol)
   Genes: nirB [EcSMS35_3647] and nirD [EcSMS35_3648]

24. Polyphosphate kinase (PPK2)
   ATP + Diphosphate ⇌ ADP + Inorganic triphosphate  (cytosol)
   Genes: ppk [EcSMS35_2649]

25. Polyphosphate kinase (PPK)
   ATP + Phosphate ⇌ ADP + Diphosphate  (cytosol)
   Genes: ppk [EcSMS35_2649]

26. Quinol monooxygenase (Ubiquinol-8) (QMO2)
   2 O2 + Ubiquinol-8 → 2 H+ + 2 Superoxide anion + Ubiquinone-8  (cytosol)
   Genes: ygiN [EcSMS35_3317]

27. Succinate dehydrogenase (irreversible) (SUCDi)
   Ubiquinone-8 + Succinate → Fumarate + Ubiquinol-8  (cytosol)
   Genes: sdhC [EcSMS35_0734] and sdhD [EcSMS35_0735] and sdhA [EcSMS35_0736] and sdhB [EcSMS35_0737]

28. NAD(P) transhydrogenase (periplasm) (THD2pp), EC 1.6.1.1
   2 H+ [periplasm] + NADH [cytosol] + NADP+ [cytosol] → 2 H+ [cytosol] + NAD+ [cytosol] + NADPH [cytosol]
   Genes: EcSMS35_1597 and pntA [EcSMS35_1596]

29. Thioredoxin reductase (NADPH) (TRDR), EC 1.8.1.9, 1.6.4.5
   H+ + NADPH + Oxidized thioredoxin → NADP+ + Reduced thioredoxin  (cytosol)
   Genes: (trx [EcSMS35_4145] and trxB [EcSMS35_2233]) or (trxB [EcSMS35_2233] and EcSMS35_2735)

30. Cytochrome oxidase bd (menaquinol-8: 2 protons) (periplasm) (CYTBD2pp)
   2 H+ [cytosol] + Menaquinol 8 [cytosol] + 0.5 O2 [cytosol] → H2O [cytosol] + 2 H+ [periplasm] + Menaquinone 8 [cytosol]
   Genes: appC [EcSMS35_2139] and appB [EcSMS35_2138]

31. Formate Dehydrogenase (menaquinone-8) (periplasm) (FDH5pp)
   Formate [periplasm] + 2 H+ [cytosol] + Menaquinone 8 [cytosol] → CO2 [periplasm] + H+ [periplasm] + Menaquinol 8 [cytosol]
   Genes: (fdnG [EcSMS35_1700] and fdnH [EcSMS35_1699] and fdnI [EcSMS35_1698]) or (fdoI [EcSMS35_4278] and fdoH [EcSMS35_4279] and fdnG [EcSMS35_1700])

32. Dimethyl sulfoxide reductase (Menaquinol 8) (DMSOR1)
   Dimethyl sulfoxide + Menaquinol 8 → Dimethyl sulfide + H2O + Menaquinone 8  (cytosol)
   Genes: ynfE [EcSMS35_1613] and ynfF and dmsB_1 [EcSMS35_1611] and dmsC2 [EcSMS35_1610]

33. Glycerol-3-phosphate dehydrogenase (menaquinone-8) (G3PD6)
   Glycerol 3-phosphate + Menaquinone 8 → Dihydroxyacetone phosphate + Menaquinol 8  (cytosol)
   Genes: glpA [EcSMS35_2393] and glpB [EcSMS35_2394] and glpC [EcSMS35_2395]

34. Dimethyl sulfoxide reductase (Menaquinol 8) (periplasm) (DMSOR1pp)
   Dimethyl sulfoxide [periplasm] + Menaquinol 8 [cytosol] → Dimethyl sulfide [periplasm] + H2O [periplasm] + Menaquinone 8 [cytosol]
   Genes: torZ [EcSMS35_1314] and torY [EcSMS35_1313]

35. Hydrogenase (menaquinone8: 2 protons) (periplasm) (HYD2pp)
   Hydrogen [cytosol] + 2 H+ [cytosol] + Menaquinone 8 [cytosol] → 2 H+ [periplasm] + Menaquinol 8 [cytosol]
   Genes: (hyaA [EcSMS35_2145] and hyaB [EcSMS35_2144] and hyaC [EcSMS35_2143]) or (hybC [EcSMS35_3280] and hybB [EcSMS35_3281] and hybA [EcSMS35_3282] and hyb0 [EcSMS35_3283])

36. Nitrate reductase (Menaquinol-8) (periplasm) (NO3R2pp)
   2 H+ [cytosol] + Menaquinol 8 [cytosol] + Nitrate [cytosol] → H2O [cytosol] + 2 H+ [periplasm] + Menaquinone 8 [cytosol] + Nitrite [cytosol]
   Genes: (narV [EcSMS35_1709] and narW [EcSMS35_1708] and narY [EcSMS35_1707] and narZ [EcSMS35_1706]) or (narG [EcSMS35_1915] and narH [EcSMS35_1914] and narJ [EcSMS35_1913] and narI [EcSMS35_1912])

37. L-Lactate dehydrogenase (menaquinone) (L_LACD3), EC 1.1.2.3
   L-Lactate + Menaquinone 8 → Menaquinol 8 + Pyruvate  (cytosol)
   Genes: lldD [EcSMS35_3942] or (EcSMS35_0338 and EcSMS35_0339 and EcSMS35_0340)

38. Quinol monooxygenase (menaquinol 8) (QMO3)
   Menaquinol 8 + 2 O2 → 2 H+ + Menaquinone 8 + 2 Superoxide anion  (cytosol)
   Genes: ygiN [EcSMS35_3317]

39. NADH dehydrogenase (menaquinone-8 & 0 protons) (NADH10)
   H+ + Menaquinone 8 + NADH → Menaquinol 8 + NAD+  (cytosol)
   Genes: ndh [EcSMS35_2017]

40. Trimethylamine N-oxide reductase (menaquinol 8) (TMAOR1)
   H+ + Menaquinol 8 + Trimethylamine N-oxide → H2O + Menaquinone 8 + Trimethylamine  (cytosol)
   Genes: ynfE [EcSMS35_1613] and ynfF and dmsB_1 [EcSMS35_1611] and dmsC2 [EcSMS35_1610]

41. NADH dehydrogenase (menaquinone-8 & 3 protons) (periplasm) (NADH17pp), EC 1.6.5.3
   4 H+ [cytosol] + Menaquinone 8 [cytosol] + NADH [cytosol] → 3 H+ [periplasm] + Menaquinol 8 [cytosol] + NAD+ [cytosol]
   Genes: nuoN [EcSMS35_2430] and nuoM [EcSMS35_2431] and nuoL [EcSMS35_2432] and nuoK [EcSMS35_2433] and nuoJ [EcSMS35_2434] and nuoI [EcSMS35_2435] and nuoH [EcSMS35_2436] and nuoG [EcSMS35_2437] and nuoF [EcSMS35_2438] and nuoE [EcSMS35_2439] and nuoC [EcSMS35_2440] and nuoB [EcSMS35_2441] and nuoA [EcSMS35_2442]

42. Trimethylamine N-oxide reductase (menaquinol 8) (periplasm) (TMAOR1pp)
   H+ [periplasm] + Menaquinol 8 [cytosol] + Trimethylamine N-oxide [periplasm] → H2O [periplasm] + Menaquinone 8 [cytosol] + Trimethylamine [periplasm]
   Genes: (torC [EcSMS35_2128] and torA [EcSMS35_2127]) or (torZ [EcSMS35_1314] and torY [EcSMS35_1313])

43. NADPH Quinone Reductase (Menaquinone-8) (NADPHQR3)
   H+ + Menaquinone 8 + NADPH → Menaquinol 8 + NADP+  (cytosol)
   Genes: mdaB [EcSMS35_3316]

44. Dimethyl sulfoxide reductase (Demethylmenaquinol 8) (periplasm) (DMSOR2pp)
   2-Demethylmenaquinol 8 [cytosol] + Dimethyl sulfoxide [periplasm] → 2-Demethylmenaquinone 8 [cytosol] + Dimethyl sulfide [periplasm] + H2O [periplasm]
   Genes: torZ [EcSMS35_1314] and torY [EcSMS35_1313]

45. Glycerol-3-phosphate dehydrogenase (demethylmenaquinone-8) (G3PD7), EC 1.1.99.5
   2-Demethylmenaquinone 8 + Glycerol 3-phosphate → 2-Demethylmenaquinol 8 + Dihydroxyacetone phosphate  (cytosol)
   Genes: glpA [EcSMS35_2393] and glpB [EcSMS35_2394] and glpC [EcSMS35_2395]

46. Trimethylamine N-oxide reductase (demethylmenaquinol 8) (periplasm) (TMAOR2pp)
   2-Demethylmenaquinol 8 [cytosol] + H+ [periplasm] + Trimethylamine N-oxide [periplasm] → 2-Demethylmenaquinone 8 [cytosol] + H2O [periplasm] + Trimethylamine [periplasm]
   Genes: (torC [EcSMS35_2128] and torA [EcSMS35_2127]) or (torZ [EcSMS35_1314] and torY [EcSMS35_1313])

47. Hydrogenase (Demethylmenaquinone-8: 2 protons) (periplasm) (HYD3pp), EC 1.18.99.1
   2-Demethylmenaquinone 8 [cytosol] + Hydrogen [cytosol] + 2 H+ [cytosol] → 2-Demethylmenaquinol 8 [cytosol] + 2 H+ [periplasm]
   Genes: (hyaA [EcSMS35_2145] and hyaB [EcSMS35_2144] and hyaC [EcSMS35_2143]) or (hybC [EcSMS35_3280] and hybB [EcSMS35_3281] and hybA [EcSMS35_3282] and hyb0 [EcSMS35_3283])

48. NADH dehydrogenase (demethylmenaquinone-8 & 3 protons) (periplasm) (NADH18pp), EC 1.6.5.3
   2-Demethylmenaquinone 8 [cytosol] + 4 H+ [cytosol] + NADH [cytosol] → 2-Demethylmenaquinol 8 [cytosol] + 3 H+ [periplasm] + NAD+ [cytosol]
   Genes: nuoN [EcSMS35_2430] and nuoM [EcSMS35_2431] and nuoL [EcSMS35_2432] and nuoK [EcSMS35_2433] and nuoJ [EcSMS35_2434] and nuoI [EcSMS35_2435] and nuoH [EcSMS35_2436] and nuoG [EcSMS35_2437] and nuoF [EcSMS35_2438] and nuoE [EcSMS35_2439] and nuoC [EcSMS35_2440] and nuoB [EcSMS35_2441] and nuoA [EcSMS35_2442]

49. NADH dehydrogenase (demethylmenaquinone-8 & 0 protons) (NADH9)
   2-Demethylmenaquinone 8 + H+ + NADH → 2-Demethylmenaquinol 8 + NAD+  (cytosol)
   Genes: ndh [EcSMS35_2017]

50. NADPH Quinone Reductase (2-Demethylmenaquinone-8) (NADPHQR4)
   2-Demethylmenaquinone 8 + H+ + NADPH → 2-Demethylmenaquinol 8 + NADP+  (cytosol)
   Genes: mdaB [EcSMS35_3316]

Genes: caiB, EcSMS35_0038, caiD, appC, appB, cyoD, cyoC, cyoB, cyoA, ynfE, ynfF, dmsB_1, dmsC2, torZ, torY, fdoI, fdoH, fdnG, fdnH, fdnI, atpF, atpE, atpB, atpC, atpD, atpG, atpA, atpH, atpI, glpA, glpB, glpC, glpD, gcd, EcSMS35_0865, hyaA, hyaB, hyaC, hybC, hybB, hybA, hyb0, hycG, hycF, EcSMS35_2634, hycD, hycC, hycB, lldD, EcSMS35_0338, EcSMS35_0339, EcSMS35_0340, dld, ndh, nuoN, nuoM, nuoL, nuoK, nuoJ, nuoI, nuoH, nuoG, nuoF, nuoE, nuoC, nuoB, nuoA, mdaB, sthA, EcSMS35_1597, pntA, narV, narW, narY, narZ, narG, narH, narJ, narI, nirB, nirD, ppk, poxB, ygiN, sdhC, sdhD, sdhA, sdhB, torC, torA, trx, trxB, EcSMS35_2735